Kinase: Mapk12 (mitogen-activated protein kinase 12)
Species: Mus musculus
Database: PhosphoSitePlus kinase-substrate dataset
Notation: residue and position, then seven residues on each side, with modifiable residues in lower case

Substrates (2):
- Mapt (microtubule-associated protein tau): T497 ssPGsPGtPGsRsRt (in vivo, human kinase)
- Pfkfb3 (6-phosphofructo-2-kinase/fructose-2,6-biphosphatase 3): S467 NsVtPLAsPEPTKKP (in vivo and in vitro)
